SUZ12: innate immunity interactions
Curated in InnateDB. Organism: Homo sapiens.

SUZ12 physically associates with ABLIM1 (physical association). anti bait coimmunoprecipitation, epithelial cell, prostate gland, PMID 24457600
SUZ12 physically associates with ACACA (physical association). anti bait coimmunoprecipitation, epithelial cell, prostate gland, PMID 24457600
SUZ12 physically associates with AFG3L2 (physical association). anti bait coimmunoprecipitation, epithelial cell, prostate gland, PMID 24457600
SUZ12 physically associates with AIFM1 (physical association). anti bait coimmunoprecipitation, epithelial cell, prostate gland, PMID 24457600
SUZ12 physically associates with AKAP8L (physical association). anti bait coimmunoprecipitation, epithelial cell, prostate gland, PMID 24457600
SUZ12 physically associates with ALDOA (physical association). anti bait coimmunoprecipitation, epithelial cell, prostate gland, PMID 24457600
SUZ12 physically associates with AQR (physical association). anti bait coimmunoprecipitation, epithelial cell, prostate gland, PMID 24457600
SUZ12 physically associates with ATP5O (physical association). anti bait coimmunoprecipitation, epithelial cell, prostate gland, PMID 24457600
SUZ12 physically associates with BCAS2 (physical association). anti bait coimmunoprecipitation, epithelial cell, prostate gland, PMID 24457600
SUZ12 physically associates with CDC40 (physical association). anti bait coimmunoprecipitation, epithelial cell, prostate gland, PMID 24457600
SUZ12 physically associates with CEP57 (physical association). anti bait coimmunoprecipitation, epithelial cell, prostate gland, PMID 24457600
SUZ12 physically associates with COPA (physical association). anti bait coimmunoprecipitation, epithelial cell, prostate gland, PMID 24457600
SUZ12 physically associates with CPSF6 (physical association). anti bait coimmunoprecipitation, epithelial cell, prostate gland, PMID 24457600
SUZ12 physically associates with CSNK2B (physical association). anti bait coimmunoprecipitation, epithelial cell, prostate gland, PMID 24457600
SUZ12 physically associates with CSRP1 (physical association). anti bait coimmunoprecipitation, epithelial cell, prostate gland, PMID 24457600
SUZ12 physically associates with DAZAP1 (physical association). anti bait coimmunoprecipitation, epithelial cell, prostate gland, PMID 24457600
SUZ12 physically associates with DDOST (physical association). anti bait coimmunoprecipitation, epithelial cell, prostate gland, PMID 24457600
SUZ12 physically associates with DDX18 (physical association). anti bait coimmunoprecipitation, epithelial cell, prostate gland, PMID 24457600
SUZ12 physically associates with DDX23 (physical association). anti bait coimmunoprecipitation, epithelial cell, prostate gland, PMID 24457600
SUZ12 physically associates with DHX30 (physical association). anti bait coimmunoprecipitation, epithelial cell, prostate gland, PMID 24457600
SUZ12 physically associates with DKC1 (physical association). anti bait coimmunoprecipitation, epithelial cell, prostate gland, PMID 24457600
SUZ12 physically associates with DNAJA1 (physical association). anti bait coimmunoprecipitation, epithelial cell, prostate gland, PMID 24457600
SUZ12 physically associates with DNAJC9 (physical association). anti bait coimmunoprecipitation, epithelial cell, prostate gland, PMID 24457600
SUZ12 physically associates with EBNA1BP2 (physical association). anti bait coimmunoprecipitation, epithelial cell, prostate gland, PMID 24457600
SUZ12 physically associates with EMD (physical association). anti bait coimmunoprecipitation, epithelial cell, prostate gland, PMID 24457600
SUZ12 physically associates with ERLIN1 (physical association). anti bait coimmunoprecipitation, epithelial cell, prostate gland, PMID 24457600
SUZ12 physically associates with FAM208A (physical association). anti bait coimmunoprecipitation, epithelial cell, prostate gland, PMID 24457600
SUZ12 physically associates with FLNB (physical association). anti bait coimmunoprecipitation, epithelial cell, prostate gland, PMID 24457600
SUZ12 physically associates with FUBP3 (physical association). anti bait coimmunoprecipitation, epithelial cell, prostate gland, PMID 24457600
SUZ12 physically associates with GATAD2B (physical association). anti bait coimmunoprecipitation, epithelial cell, prostate gland, PMID 24457600
SUZ12 physically associates with GDAP1 (physical association). anti bait coimmunoprecipitation, epithelial cell, prostate gland, PMID 24457600
SUZ12 physically associates with GLYR1 (physical association). anti bait coimmunoprecipitation, epithelial cell, prostate gland, PMID 24457600
SUZ12 physically associates with GSDMA (physical association). anti bait coimmunoprecipitation, epithelial cell, prostate gland, PMID 24457600
SUZ12 physically associates with GTF2I (physical association). anti bait coimmunoprecipitation, epithelial cell, prostate gland, PMID 24457600
SUZ12 physically associates with GTPBP4 (physical association). anti bait coimmunoprecipitation, epithelial cell, prostate gland, PMID 24457600
SUZ12 physically associates with HDAC1 (physical association). anti bait coimmunoprecipitation, epithelial cell, prostate gland, PMID 24457600
SUZ12 physically associates with HEATR1 (physical association). anti bait coimmunoprecipitation, epithelial cell, prostate gland, PMID 24457600
SUZ12 physically associates with HIST2H2AB (physical association). anti bait coimmunoprecipitation, epithelial cell, prostate gland, PMID 24457600
SUZ12 physically associates with IGLL5 (physical association). anti bait coimmunoprecipitation, epithelial cell, prostate gland, PMID 24457600
SUZ12 physically associates with ISY1 (physical association). anti bait coimmunoprecipitation, epithelial cell, prostate gland, PMID 24457600
SUZ12 physically associates with JARID2 (physical association). anti bait coimmunoprecipitation, epithelial cell, prostate gland, PMID 24457600
SUZ12 physically associates with KHDRBS1 (physical association). anti bait coimmunoprecipitation, epithelial cell, prostate gland, PMID 24457600
SUZ12 physically associates with KLK2 (physical association). anti bait coimmunoprecipitation, epithelial cell, prostate gland, PMID 24457600
SUZ12 physically associates with KRR1 (physical association). anti bait coimmunoprecipitation, epithelial cell, prostate gland, PMID 24457600
SUZ12 physically associates with LPP (physical association). anti bait coimmunoprecipitation, epithelial cell, prostate gland, PMID 24457600
SUZ12 physically associates with LRRFIP1 (physical association). anti bait coimmunoprecipitation, lymphocyte, chronic myeloid leukemia cell line, PMID 24567534
SUZ12 physically associates with LUC7L3 (physical association). anti bait coimmunoprecipitation, epithelial cell, prostate gland, PMID 24457600
SUZ12 physically associates with MCM7 (physical association). anti bait coimmunoprecipitation, epithelial cell, prostate gland, PMID 24457600
SUZ12 physically associates with MFAP1 (physical association; MFAP1 DNA). anti bait coimmunoprecipitation, epithelial cell, prostate gland, PMID 24457600
SUZ12 physically associates with MSI2 (physical association). anti bait coimmunoprecipitation, epithelial cell, prostate gland, PMID 24457600
SUZ12 physically associates with MTA1 (physical association). anti bait coimmunoprecipitation, epithelial cell, prostate gland, PMID 24457600
SUZ12 physically associates with NGDN (physical association). anti bait coimmunoprecipitation, epithelial cell, prostate gland, PMID 24457600
SUZ12 physically associates with NHP2 (physical association). anti bait coimmunoprecipitation, epithelial cell, prostate gland, PMID 24457600
SUZ12 physically associates with NOLC1 (physical association). anti bait coimmunoprecipitation, epithelial cell, prostate gland, PMID 24457600
SUZ12 physically associates with NUP93 (physical association). anti bait coimmunoprecipitation, epithelial cell, prostate gland, PMID 24457600
SUZ12 physically associates with NXF1 (physical association). anti bait coimmunoprecipitation, epithelial cell, prostate gland, PMID 24457600
SUZ12 physically associates with PDCD11 (physical association). anti bait coimmunoprecipitation, epithelial cell, prostate gland, PMID 24457600
SUZ12 physically associates with PDIA3 (physical association). anti bait coimmunoprecipitation, epithelial cell, prostate gland, PMID 24457600
SUZ12 physically associates with PGAM5 (physical association). anti bait coimmunoprecipitation, epithelial cell, prostate gland, PMID 24457600
SUZ12 physically associates with PHB (physical association). anti bait coimmunoprecipitation, epithelial cell, prostate gland, PMID 24457600
SUZ12 physically associates with PHB2 (physical association). anti bait coimmunoprecipitation, epithelial cell, prostate gland, PMID 24457600
SUZ12 physically associates with PLG (physical association). anti bait coimmunoprecipitation, epithelial cell, prostate gland, PMID 24457600
SUZ12 physically associates with PLRG1 (physical association). anti bait coimmunoprecipitation, epithelial cell, prostate gland, PMID 24457600
SUZ12 physically associates with PPIB (physical association). anti bait coimmunoprecipitation, epithelial cell, prostate gland, PMID 24457600
SUZ12 physically associates with PRKAR2A (physical association). anti bait coimmunoprecipitation, epithelial cell, prostate gland, PMID 24457600
SUZ12 physically associates with PTCD3 (physical association). anti bait coimmunoprecipitation, epithelial cell, prostate gland, PMID 24457600
SUZ12 physically associates with PYCR1 (physical association). anti bait coimmunoprecipitation, epithelial cell, prostate gland, PMID 24457600
SUZ12 physically associates with RANBP2 (physical association). anti bait coimmunoprecipitation, epithelial cell, prostate gland, PMID 24457600
SUZ12 physically associates with RBM15B (physical association). anti bait coimmunoprecipitation, epithelial cell, prostate gland, PMID 24457600
SUZ12 physically associates with RBM22 (physical association). anti bait coimmunoprecipitation, epithelial cell, prostate gland, PMID 24457600
SUZ12 physically associates with RBM34 (physical association). anti bait coimmunoprecipitation, epithelial cell, prostate gland, PMID 24457600
SUZ12 physically associates with RBM4 (physical association). anti bait coimmunoprecipitation, epithelial cell, prostate gland, PMID 24457600
SUZ12 physically associates with RBM4B (physical association). anti bait coimmunoprecipitation, epithelial cell, prostate gland, PMID 24457600
SUZ12 physically associates with RBM5 (physical association). anti bait coimmunoprecipitation, epithelial cell, prostate gland, PMID 24457600
SUZ12 physically associates with RCL1 (physical association). anti bait coimmunoprecipitation, epithelial cell, prostate gland, PMID 24457600
SUZ12 physically associates with RELA (physical association). anti bait coimmunoprecipitation, epithelial cell, prostate gland, PMID 24457600
SUZ12 physically associates with REPIN1 (physical association). anti bait coimmunoprecipitation, epithelial cell, prostate gland, PMID 24457600
SUZ12 physically associates with RNF114 (physical association). anti bait coimmunoprecipitation, epithelial cell, prostate gland, PMID 24457600
SUZ12 physically associates with RNF2 (physical association). anti bait coimmunoprecipitation, epithelial cell, prostate gland, PMID 24457600
SUZ12 physically associates with SAMM50 (physical association). anti bait coimmunoprecipitation, epithelial cell, prostate gland, PMID 24457600
SUZ12 physically associates with SART1 (physical association). anti bait coimmunoprecipitation, epithelial cell, prostate gland, PMID 24457600
SUZ12 physically associates with SDF2L1 (physical association). anti bait coimmunoprecipitation, epithelial cell, prostate gland, PMID 24457600
SUZ12 physically associates with SF3A1 (physical association). anti bait coimmunoprecipitation, epithelial cell, prostate gland, PMID 24457600
SUZ12 physically associates with SF3A3 (physical association). anti bait coimmunoprecipitation, epithelial cell, prostate gland, PMID 24457600
SUZ12 physically associates with SKP1 (physical association). anti bait coimmunoprecipitation, epithelial cell, prostate gland, PMID 24457600
SUZ12 physically associates with SLC25A11 (physical association). anti bait coimmunoprecipitation, epithelial cell, prostate gland, PMID 24457600
SUZ12 physically associates with SLC39A7 (physical association). anti bait coimmunoprecipitation, epithelial cell, prostate gland, PMID 24457600
SUZ12 physically associates with SMC3 (physical association). anti bait coimmunoprecipitation, epithelial cell, prostate gland, PMID 24457600
SUZ12 physically associates with SNRNP40 (physical association). anti bait coimmunoprecipitation, epithelial cell, prostate gland, PMID 24457600
SUZ12 physically associates with SNRPD2 (physical association). anti bait coimmunoprecipitation, epithelial cell, prostate gland, PMID 24457600
SUZ12 physically associates with SNW1 (physical association). anti bait coimmunoprecipitation, epithelial cell, prostate gland, PMID 24457600
SUZ12 physically associates with SPRR2G (physical association). anti bait coimmunoprecipitation, epithelial cell, prostate gland, PMID 24457600
SUZ12 physically associates with SSB (physical association). anti bait coimmunoprecipitation, epithelial cell, prostate gland, PMID 24457600
SUZ12 physically associates with SSR4 (physical association). anti bait coimmunoprecipitation, epithelial cell, prostate gland, PMID 24457600
SUZ12 physically associates with STOML2 (physical association). anti bait coimmunoprecipitation, epithelial cell, prostate gland, PMID 24457600
SUZ12 physically associates with SYNE1 (physical association). anti bait coimmunoprecipitation, epithelial cell, prostate gland, PMID 24457600
SUZ12 physically associates with TBL2 (physical association). anti bait coimmunoprecipitation, epithelial cell, prostate gland, PMID 24457600
SUZ12 physically associates with TFAM (physical association). anti bait coimmunoprecipitation, epithelial cell, prostate gland, PMID 24457600
SUZ12 physically associates with THOC2 (physical association). anti bait coimmunoprecipitation, epithelial cell, prostate gland, PMID 24457600
SUZ12 physically associates with THOC6 (physical association). anti bait coimmunoprecipitation, epithelial cell, prostate gland, PMID 24457600
SUZ12 physically associates with TIMM50 (physical association). anti bait coimmunoprecipitation, epithelial cell, prostate gland, PMID 24457600
SUZ12 physically associates with TNF gene (physical association; TNF DNA). chromatin immunoprecipitation assay, lymphocyte, chronic myeloid leukemia cell line, PMID 24567534
SUZ12 physically associates with TPI1 (physical association). anti bait coimmunoprecipitation, epithelial cell, prostate gland, PMID 24457600
SUZ12 physically associates with TRAF4 (physical association). anti bait coimmunoprecipitation, epithelial cell, prostate gland, PMID 24457600
SUZ12 physically associates with U2AF1L4 (physical association). anti bait coimmunoprecipitation, epithelial cell, prostate gland, PMID 24457600
SUZ12 physically associates with UFD1L (physical association). anti bait coimmunoprecipitation, epithelial cell, prostate gland, PMID 24457600
SUZ12 physically associates with UTP15 (physical association). anti bait coimmunoprecipitation, epithelial cell, prostate gland, PMID 24457600
SUZ12 physically associates with YY1 (physical association). anti bait coimmunoprecipitation, epithelial cell, prostate gland, PMID 24457600
SUZ12 physically associates with ZC3H13 (physical association). anti bait coimmunoprecipitation, epithelial cell, prostate gland, PMID 24457600
SUZ12 physically associates with the TNF promoter (physical association; TNF DNA). chromatin immunoprecipitation assay, lymphocyte, chronic myeloid leukemia cell line, PMID 24567534